glutamate:sodium symporter (Sodium/glutamate symport carrier protein, gltS, UniProt P0AER8)

Organism: Escherichia coli K-12

Function
Involved in glutamate:sodium symporter activity. Catalyzes the sodium-dependent uptake of extracellular glutamate.

Transport
L-Glutamic acid: Periplasmic Space => Cytosol; Sodium: Periplasmic Space => Cytosol (Active); transporter in Inner Membrane